# DYSTONIA, DOPA-RESPONSIVE, WITH OR WITHOUT HYPERPHENYLALANINEMIA, AUTOSOMAL RECESSIVE (disorder)
Organism: Homo sapiens
Source: DisGeNet, disease

Members (2):
GCH1, TH